Regulon: TPP regulon
Species: Thermotoga maritima MSB8
Database: RegPrecise 3
Biological process: Thiamine biosynthesis
Effector: Thiamine pyrophosphate
Regulator family: RF00059
Regulog: TPP - Thermotogales
Regulator type: RNA regulatory element
Size: 4 genes in 1 operons
Method: comparative genomics reconstruction; positions are relative to the first gene's start codon

Regulated operons:
- thi4-thiC-TM0789-thiDN. Element: CCTTCCCCAGGGGGA... at -154 (score 69.8). Genes: thi4 (TM0787): Thiazole synthase Thi4; thiC (TM0788): Thiamin biosynthesis protein ThiC; TM0789: Xylose isomerase domain-containing protein; thiDN (TM0790): Phosphomethylpyrimidine kinase (EC 2.7.4.7) / Thiamin-phosphate synthase ThiN (EC 2.5.1.3).
